Left side:
- 1,2,3-tripropanoylglycerol [tripropionin]: CHEBI:88153; formula C12H20O6, charge 0; SMILES CCC(=O)OCC(COC(=O)CC)OC(=O)CC
- H2O [water]: CHEBI:15377; formula H2O, charge 0; SMILES O
Right side:
- dipropanoylglycerol [dipropionin]: CHEBI:88155; formula C9H16O5, charge 0; SMILES [1*]OC(CO[2*])COC(=O)CC
- propanoate [propionate]: CHEBI:17272; formula C3H5O2, charge -1; SMILES CCC(=O)[O-]
- H(+) [hydron]: CHEBI:15378; formula H, charge 1; SMILES [H+]
Reaction SMILES (left to right): CCC(=O)OCC(COC(=O)CC)OC(=O)CC.[H]O[H]>>[1*]OC(CO[2*])COC(=O)CC.CCC(=O)[O-].[H+]
Status: approved, chemically balanced.

Enzymes curated in Swiss-Prot (8 proteins, 8 organisms):
- Homo sapiens (Human): PNLIPRP2, Pancreatic lipase-related protein 2 (P54317; physiological direction left-to-right; experimental; PMID:18702514)
- Mycobacterium tuberculosis (strain ATCC 25618 / H37Rv): nlhH, Carboxylesterase NlhH (P9WK87; physiological direction left-to-right; experimental; PMID:15373841)
- Bos taurus (Bovine): PNLIPRP2, Pancreatic lipase-related protein 2 (A5PK46; physiological direction left-to-right; by similarity)
- Cavia porcellus (Guinea pig): PNLIPRP2, Pancreatic lipase-related protein 2 (P81139; physiological direction left-to-right; by similarity)
- Mus musculus (Mouse): Pnliprp2, Pancreatic lipase-related protein 2 (P17892; physiological direction left-to-right; by similarity)
- Myocastor coypus (Coypu) (Mus coypus): PNLIPRP2, Pancreatic lipase-related protein 2 (Q64424; physiological direction left-to-right; by similarity)
- Rattus norvegicus (Rat): Pnliprp2, Pancreatic lipase-related protein 2 (P54318; physiological direction left-to-right; by similarity)
- Sus scrofa (Pig): PNLIPRP2, Pancreatic lipase-related protein 2 (D7EZN2; physiological direction left-to-right; by similarity)

Literature: PMID:15373841, PMID:18702514

These participants make up RHEA:48024: 1,2,3-tripropanoylglycerol + H2O = dipropanoylglycerol + propanoate + H(+)
Gene Ontology function: GO:0004806 triacylglycerol lipase activity
Specific form of: a triacylglycerol + H2O = a diacylglycerol + a fatty acid + H(+) (RHEA:12044)
